L-cysteine biosynthesis I

Organisms with evidence: Escherichia coli str. K-12 substr. MG1655, Arabidopsis thaliana, Streptomyces lavendulae subsp. lavendulae, Trichomonas vaginalis
Source: MetaCyc

Identifier: CYSTSYN-PWY
Pathway class: L-cysteine Biosynthesis
Part of: superpathway of sulfate assimilation and cysteine biosynthesis
Linked pathways: L-cysteine -> L-methionine biosynthesis I; L-serine -> L-serine biosynthesis I
Expected taxonomic range: Archaea; Bacteria; Viridiplantae

Steps:
1. L-serine + acetyl-CoA => O-acetyl-L-serine + coenzyme A (EC 2.3.1.30; SERINE-O-ACETTRAN-RXN)
   enzyme: serine acetyltransferase [Escherichia coli], encoded by cysE (b3607); inhibited by glycine (competitive), L-cysteine (competitive), L-alanine, L-serine; located in cytosol
   enzyme: serine acetyltransferase [Arabidopsis thaliana], encoded by SAT1 (At1g55920), SAT1-a (At3g13110)
   enzyme: serine O-acetyltransferase [Streptomyces lavendulae], encoded by dcsE (D2Z028)
   enzyme: serine acetyltransferase [Arabidopsis thaliana], encoded by SAT52 (At5g56760); inhibited by L-cysteine (allosteric)
2. O-acetyl-L-serine + hydrogen sulfide => L-cysteine + acetate + H+ (EC 2.5.1.47; ACSERLY-RXN)
   enzyme: O-acetylserine sulfhydrylase [Escherichia coli], encoded by cysK (b2414); cofactors: pyridoxal 5'-phosphate; located in cytosol
   enzyme: cysteine synthase [Trichomonas vaginalis], encoded by CS1 (A2EI82); cofactors: pyridoxal 5'-phosphate
   enzyme: L-cysteine synthase [Streptomyces lavendulae], encoded by dcsD (D2Z027)
   enzyme: cysteine synthase [Arabidopsis thaliana], encoded by OASB (At2g43750), OASA1 (At4g14880)
   enzyme: cysteine synthase, gene not recorded
   enzyme: cysteine synthase [Arabidopsis thaliana], encoded by OASC (At3g59760); cofactors: pyridoxal 5'-phosphate
   enzyme: cysteine synthase [Escherichia coli], encoded by cysM (b2421); cofactors: pyridoxal 5'-phosphate; located in cytosol

Genes (12): cysE, SAT1, dcsE, SAT1-a, SAT52, cysK, CS1, dcsD, OASB, OASC, cysM, OASA1
